KT 5823
Mus musculus, Comparative Toxicogenomics Database, MeSH C073601

Interactions in context:
- KT 5823 inhibits the reaction [2-(3,4-dimethoxybenzyl)-7-(1-(1-hydroxyethyl)-4-phenylbutyl)-5-methylimidazo(5,1-f)(1,2,4)triazin-4 (3H)-one inhibits the reaction [Corticosterone results in decreased expression of BDNF protein]] (PMID 22850435)
- KT 5823 inhibits the reaction [8-bromocyclic GMP inhibits the reaction [TNF protein results in increased activity of CASP3 protein]] (PMID 9388267)
- KT 5823 inhibits the reaction [2-(3,4-dimethoxybenzyl)-7-(1-(1-hydroxyethyl)-4-phenylbutyl)-5-methylimidazo(5,1-f)(1,2,4)triazin-4 (3H)-one inhibits the reaction [Corticosterone results in decreased expression of CREBBP protein]] (PMID 22850435)
- KT 5823 inhibits the reaction [bisphenol A promotes the reaction [FOS protein binds to GPER1 promoter]] (PMID 23274518)
- KT 5823 inhibits the reaction [bisphenol A results in increased expression of GPER1 mRNA] (PMID 23274518)
- KT 5823 inhibits the reaction [bisphenol A results in increased expression of GPER1 protein] (PMID 23274518)
- KT 5823 inhibits the reaction [2-(3,4-dimethoxybenzyl)-7-(1-(1-hydroxyethyl)-4-phenylbutyl)-5-methylimidazo(5,1-f)(1,2,4)triazin-4 (3H)-one inhibits the reaction [Corticosterone results in increased phosphorylation of MAPK1 protein]] (PMID 22850435)
- KT 5823 inhibits the reaction [2-(3,4-dimethoxybenzyl)-7-(1-(1-hydroxyethyl)-4-phenylbutyl)-5-methylimidazo(5,1-f)(1,2,4)triazin-4 (3H)-one inhibits the reaction [Corticosterone results in increased phosphorylation of MAPK3 protein]] (PMID 22850435)

Effects on cell and tissue processes:
- KT 5823 inhibits the reaction [8-bromocyclic GMP inhibits the reaction [TNF protein results in increased apoptotic process]], in Hepatocytes, Cells, Cultured (PMID 9388267)
- KT 5823 inhibits the reaction [2-(3,4-dimethoxybenzyl)-7-(1-(1-hydroxyethyl)-4-phenylbutyl)-5-methylimidazo(5,1-f)(1,2,4)triazin-4 (3H)-one inhibits the reaction [Corticosterone results in decreased cell population proliferation]], in Hippocampus, Cell Line (PMID 22850435)
- KT 5823 inhibits the reaction [2-(3,4-dimethoxybenzyl)-7-(1-(1-hydroxyethyl)-4-phenylbutyl)-5-methylimidazo(5,1-f)(1,2,4)triazin-4 (3H)-one results in increased memory] (PMID 26525565)
